MNXR157108: Exchange of Sphingomyelin (D18:1/18:0)

Reaction: Sm (D18:1/18:0), Sphingomyelin [side 1] = Sm (D18:1/18:0), Sphingomyelin [side 2]
Mass and charge balanced. Transport between compartments.
Compounds:
- Sm (D18:1/18:0), Sphingomyelin (MNXM744893; biggM:sphmyln18118_hs), C41H84N2O6P, charge 1, SMILES CCCCCCCCCCCCC/C=C/C(O)C(COP(=O)(O)OCC[N+](C)(C)C)NC(=O)CCCCCCCCCCCCCCCCC

The same reaction in each source database:
- BiGG EX_sphmyln18118_hs_e (Exchange of Sphingomyelin (D18:1/18:0)): Sm (D18:1/18:0), Sphingomyelin [model boundary] = Sm (D18:1/18:0), Sphingomyelin [extracellular]
- BiGG SPHMYLN18118_hs_SECt (Transport of Sphingomyelin (D18:1/18:0)): Sm (D18:1/18:0), Sphingomyelin [extracellular] = Sm (D18:1/18:0), Sphingomyelin [cytosol]
